(Z)-2-methylaminoacrylate (cpd38698) in ModelSEED biochemistry

formula C4H6NO2, charge -1; SMILES C/C(=C/N)C(=O)[O-]; InChIKey SQNWFKZOFAOCHM-IHWYPQMZSA-M

Synonyms: (2Z)-3-amino-2-methylacrylate

MetaCyc CPD-22332; ChEBI 145735

Formed in:
- H2O + (Z)-2-methylureidoacrylate => H+ + Carbamate + (Z)-2-methylaminoacrylate (rxn50012)
- H2O + H+ + (Z)-2-methylureidoacrylate => CO2 + NH3 + (Z)-2-methylaminoacrylate (rxn51571)